alpha-1,5-L-Arabinobiose
KEGG compound C20570

## Properties
  Formula: C10H18O9
  Exact mass: 282.0951
  Mol weight: 282.24

## Pathways
  ABC transporters (map02010)

## Cross-references
  PubChem: 172232307
  ChEBI: 180431
